ceramide de novo biosynthesis

Source: MetaCyc pathway diagram

Identifier: PWY3DJ-12

Processes:
1. H+ + ser + palmitoyl-CoA => coenzyme A + CO2 + 3-dehydrosphinganine
   catalysed by: serine palmitoyltransferase (YMR296C, YDR062W); serine palmitoyltransferase IA (SPTLC1, serine palmitoyltransferase small subunit A, SPTLC2); serine palmitoyltransferase (needs or is activated by PLP) (inhibited by L-cycloserine, 3-chloro-L-alanine); serine palmitoyltransferase (serine palmitoyltransferase subunit LCB2, serine palmitoyltransferase subunit LCB1); serine palmitoyltransferase IIA (SPTLC1, serine palmitoyltransferase small subunit A, SPTLC3)
2. NADPH + 3-dehydrosphinganine + H+ => D-erythro-sphinganine + NADP+
   catalysed by: 3-ketosphinganine reductase; 3-ketodihydrosphinganine reductase [endoplasmic reticulum membrane]; FVT-1 [extracellular region]; YBR265W
3. D-erythro-sphinganine + an acyl-CoA => H+ + a dihydroceramide + coenzyme A
   catalysed by: ceramide synthase; UOG-1; sphinganine N-acyltransferase
4. a dihydroceramide + O2 + 2 H+ + 2 a ferrocytochrome b5 => 2 H2O + a sphingosine ceramide + 2 a ferricytochrome b5
   catalysed by: sphingolipid 4-desaturase 1 [endoplasmic reticulum]; sphingolipid 4-desaturase
